Pathway: LPS lipid A biosynthesis
Organism: Cupriavidus necator (strain ATCC 17699 / DSM 428 / KCTC 22496 / NCIMB 10442 / H16 / Stanier 337) (Ralstonia eutropha)

Class: Bacterial outer membrane biogenesis

Member: Bifunctional protein GlmU, gene glmU (H16_A0262), UniProt Q0KF07, EC 2.7.7.23, 2.3.1.157
  alpha-D-glucosamine 1-phosphate + acetyl-CoA = N-acetyl-alpha-D-glucosamine 1-phosphate + CoA + H(+) [RHEA:13725]
  N-acetyl-alpha-D-glucosamine 1-phosphate + UTP + H(+) = UDP-N-acetyl-alpha-D-glucosamine + diphosphate [RHEA:13509]
  Cofactors: Mg(2+)
  Location: Cytoplasm
  Evidence for the pathway: by sequence model
Member: UDP-3-O-acylglucosamine N-acyltransferase, gene lpxD (H16_A2045), UniProt Q0KA26, EC 2.3.1.191
  a UDP-3-O-[(3R)-3-hydroxyacyl]-alpha-D-glucosamine + a (3R)-hydroxyacyl-[ACP] = a UDP-2-N,3-O-bis[(3R)-3-hydroxyacyl]-alpha-D-glucosamine + holo-[ACP] + H(+) [RHEA:53836]
  Function: Catalyzes the N-acylation of UDP-3-O-acylglucosamine using 3-hydroxyacyl-ACP as the acyl donor. Is involved in the biosynthesis of lipid A, a phosphorylated glycolipid that anchors the lipopolysaccharide to the outer membrane of the cell.
  Evidence for the pathway: by sequence model
